MNXR183175: aldehyde:ferredoxin oxidoreductase

Reaction: 2 a reduced ferredoxin [iron-sulfur] cluster (MNXM169) + Carboxylic acid (MNXM739620) = 2 an oxidized ferredoxin [iron-sulfur] cluster (MNXM178) + an aldehyde (MNXM277) + H2O (WATER)
Not balanced or not checked.
Compounds:
- a reduced ferredoxin [iron-sulfur] cluster (MNXM169; metacycM:Reduced-ferredoxins), Fe2S2*8, charge 1, SMILES [*][*][Fe+2]1([*][*])[S-2][Fe+3]([*][*])([*][*])[S-2]1
- Carboxylic acid (MNXM739620; seedM:cpd00049), CHO2*, charge 0, SMILES [*]C(=O)O[H]
- an oxidized ferredoxin [iron-sulfur] cluster (MNXM178; metacycM:Oxidized-ferredoxins), Fe2S2*8, charge 2, SMILES [*][*][Fe+3]1([*][*])[S-2][Fe+3]([*][*])([*][*])[S-2]1
- an aldehyde (MNXM277; chebi:17478), CHO*, charge 0, SMILES [*]C=O
- H2O (WATER; mnx:WATER), H2O, charge 0, SMILES [H]O[H]

The same reaction in each source database:
- ModelSEED rxn39794 (aldehyde:ferredoxin oxidoreductase): H2O + RCHO + 2 Oxidizedferredoxin = Carboxylic acid + 3 H+ + 2 Reducedferredoxin
